Left side:
- 2-hydroxyethane-1-sulfonate [isethionate] (outside): CHEBI:61904; formula C2H5O4S, charge -1; SMILES O=S(=O)([O-])CCO
- Na(+) [sodium(1+)] (outside): CHEBI:29101; formula Na, charge 1; SMILES [Na+]
Right side:
- 2-hydroxyethane-1-sulfonate [isethionate] (inside): CHEBI:61904; formula C2H5O4S, charge -1; SMILES O=S(=O)([O-])CCO
- Na(+) [sodium(1+)] (inside): CHEBI:29101; formula Na, charge 1; SMILES [Na+]
Reaction SMILES (left to right): O=S(=O)([O-])CCO.[Na+]>>O=S(=O)([O-])CCO.[Na+]
Status: approved, transport across a membrane, chemically balanced.

Enzymes curated in Swiss-Prot (1 proteins, 1 organisms):
- Oleidesulfovibrio alaskensis (strain ATCC BAA-1058 / DSM 17464 / G20) (Desulfovibrio alaskensis): dctP, Isethionate-binding periplasmic protein DctP (Q312S0; physiological direction left-to-right; experimental; PMID:30718429)

Literature: PMID:30718429

These participants make up RHEA:64584: 2-hydroxyethane-1-sulfonate(out) + Na(+)(out) = 2-hydroxyethane-1-sulfonate(in) + Na(+)(in)
